D-cellotriose + O2 = D-cellotriono-1,5-lactone + H2O2
Rhea reaction RHEA:59656

Participants:
- D-cellotriose [cellotriose]: CHEBI:3528; formula C18H32O16, charge 0; SMILES OC[C@H]1O[C@@H](O[C@H]2[C@H](O)[C@@H](O)[C@H](O[C@H]3[C@H](O)[C@@H](O)C(O)O[C@@H]3CO)O[C@@H]2CO)[C@H](O)[C@@H](O)[C@@H]1O
- O2 [dioxygen]: CHEBI:15379; formula O2, charge 0; SMILES O=O
- D-cellotriono-1,5-lactone: CHEBI:143171; formula C18H30O16, charge 0; SMILES O=C1O[C@H](CO)[C@@H](O[C@@H]2O[C@H](CO)[C@@H](O[C@@H]3O[C@H](CO)[C@@H](O)[C@H](O)[C@H]3O)[C@H](O)[C@H]2O)[C@H](O)[C@H]1O
- H2O2 [hydrogen peroxide]: CHEBI:16240; formula H2O2, charge 0; SMILES OO
Reaction SMILES (left to right): OC[C@H]1O[C@@H](O[C@H]2[C@H](O)[C@@H](O)[C@H](O[C@H]3[C@H](O)[C@@H](O)C(O)O[C@@H]3CO)O[C@@H]2CO)[C@H](O)[C@@H](O)[C@@H]1O.O=O>>O=C1O[C@H](CO)[C@@H](O[C@@H]2O[C@H](CO)[C@@H](O[C@@H]3O[C@H](CO)[C@@H](O)[C@H](O)[C@H]3O)[C@H](O)[C@H]2O)[C@H](O)[C@H]1O.[H]OO[H]
Status: approved, chemically balanced.

Enzymes curated in Swiss-Prot (1 proteins, 1 organisms):
- Sarocladium strictum (Black bundle disease fungus) (Acremonium strictum): gluO, Glucooligosaccharide oxidase (Q6PW77; experimental; PMID:16332885)

Literature: PMID:16332885
